MNXR188978: UMP exchange

Reaction: UMP [side 1] = UMP [side 2]
Mass and charge balanced. Transport between compartments.
Compounds:
- UMP (MNXM1104823; chebi:57865), C9H11N2O9P, charge -2, SMILES O=C1C=CN([C@@H]2O[C@H](COP(=O)([O-])[O-])[C@@H](O)[C@H]2O)C(=O)N1

The same reaction in each source database:
- BiGG EX_ump_e (UMP exchange): UMP C9H11N2O9P [model boundary] = UMP C9H11N2O9P [extracellular]
- BiGG HMR_7715 (HMR 7715): UMP C9H11N2O9P [lysosome] = UMP C9H11N2O9P [cytosol]
- BiGG UMPtex (UMP transport via diffusion (extracellular to periplasm)): UMP C9H11N2O9P [periplasm] = UMP C9H11N2O9P [extracellular]
- BiGG UMPth (UMP transport via diffusion, chloroplast): H+ [chloroplast] + UMP C9H11N2O9P [chloroplast] = UMP C9H11N2O9P [cytosol]
- BiGG UMPtn (UMP nuclear transport): UMP C9H11N2O9P [nucleus] = UMP C9H11N2O9P [cytosol]
- BiGG UMPtr (UMP transport (ER)): UMP C9H11N2O9P [endoplasmic reticulum] = UMP C9H11N2O9P [cytosol]
- Rhea 27926: UMP(in) = UMP(out)
- ModelSEED rxn09361 (UMP transport via diffusion (extracellular to periplasm); UMP transport; UMP transport via diffusion; UMPtex): UMP [inside] = UMP [outside]
- ModelSEED rxn09808 (UMP nuclear transport; UMP transport; UMP transport via diffusion; UMPtn): UMP [inside] = UMP [outside]
- ModelSEED rxn29341 (TRANS-RXNAVI-26378.ce.brachyexp.UMP_UMP; UMP transport; UMP transport via diffusion): UMP [outside] = UMP [inside]
- ModelSEED rxn34417 (UMP transport via diffusion, chloroplast; R_UMPth; UMP transport; UMP transport via diffusion): UMP [inside] = UMP [outside]
- VMH HMR_0917: UMP [cytosol] => UMP [Golgi]
- VMH HMR_7715: UMP [cytosol] => UMP [lysosome]
- VMH UMPtr: UMP [cytosol] => UMP [endoplasmic reticulum]
